Pathway figure: The phosphorylation dependent activation of TAp63A
Paper: Structural diversity of p63 and p73 isoforms. Christian Osterburg, et al. Cell Death Differ. 2022 May;29(5):921-937. PMC9091270, F7
Text mining of the figure suggests these Homo sapiens genes: ATM, CHEK2, CSNK1A1, KRT1, CSNK1A1L, NR1H2, BBC3, PMAIP1

Caption: A The dimeric and inactive TAp63α is highly expressed in oocytes during dictyate arrest. B Anti-cancer therapy with chemotherapeutic agents or γ-irradiation causes DNA damage. Doxorubicin or γ-irradiation directly induces DSBs. Cisplatin, however, creates covalent inter- and intra-strand DNA adducts, which are then turned into DSBs by the nucleotide excision repair (NER) pathway. The kinase ATM is recruited and activated by DSBs and activates its downstream kinase Chk2 by phosphorylation. Chk2 in turn phosphorylates TAp63α at a single residue (S582) creating a consensus sequence for the constitutively active kinase CK1. CK1 then consecutively phosphorylates S585, S588, S591 and T594 as with each step it creates a new consensus sequence to phosphorylate the next residue at position i + 3. The accumulated negative charge of the phosphate groups triggers the formation of an active tetramer inducing the transcription of the pro-apoptotic Bcl-2 family members PUMA and NOXA []. This leads to apoptosis of the primordial follicles and ultimately to premature ovarian insufficiency (POI) upon cancer therapy [, , –]. C The priming kinase Chk2 and the executioner kinase CK1 phosphorylate serine and threonine residues in a consecutive manner. In the autoinhibitory complex the phosphorylated sequence is adjacent to the TI domain and thereby in proximity to the negatively charged residues following the β-strand T2 (D61, D63 and D66). The charge repulsion with these residues breaks open the autoinhibitory complex leading to irreversible tetramerization.
